Reaction: D-fructose = D-glucose
Mass and charge balanced.
Compounds:
- D-fructose (MNXM1363862; chebi:37721), C6H12O6, charge 0, SMILES OC[C@H]1OC(O)(CO)[C@@H](O)[C@@H]1O
- D-glucose (MNXM1364061; chebi:4167), C6H12O6, charge 0, SMILES OC[C@H]1OC(O)[C@H](O)[C@@H](O)[C@@H]1O

The same reaction in each source database:
- ModelSEED: D-Glucose = D-Fructose
- ModelSEED: D-Glucose = C10906

Names: D-glucose aldose-ketose-isomerase; R00307; alpha-D-Glucose ketol-isomerase; xylose isomerase; glucose isomerase
EC numbers: 5.3.1.5 (xylose isomerase)
Source identifiers: ModelSEED rxn00223, ModelSEED rxn41985
MetaNetX MNXR197792
